Organism: Saccharomyces cerevisiae S288C

Components:
CKA2 (Casein kinase II subunit alpha', UniProt P19454), 2 copies
RRP7 (Ribosomal RNA-processing protein 7, UniProt P25368)
CKB2 (Casein kinase II subunit beta', UniProt P38930), 1 copy
IFH1 (Protein IFH1, UniProt P39520)
CKB1 (Casein kinase II subunit beta, UniProt P43639)
UTP22 (U3 small nucleolar RNA-associated protein 22, UniProt P53254)

EC: 2.7.11.1
Rhea reactions: RHEA:17989, RHEA:46608
PDB structures: 4M5D
Evidence: biological system reconstruction evidence based on inference from background scientific knowledge used in manual assertion (ECO:0005547)
References: PMID 27818142, PMID 27863222, PMID 17452446

Complex: CURI complex variant 3
Complex Portal accession: CPX-776
Also called: CK2-Utp22-Rrp7-Ifh1 complex variant 3

Plays a role in coupling ribosomal protein gene transcription and ribosomal RNA synthesis and processing. Acts to sequester the ribosomal protein (RP)-specific transcription factor, IFH1, to reduce transcription of RP genes during periods of growth inhibition. Upon growth inhibition, the key regulator of cell growth, TORC1 is inactivated, which leads to rapid release of IFH1 from the RP gene promoter. RNA polymerase I activity inhibits the ability of UTP22, a component of both this complex and the SSU processome, to titrate IFH1 from RPG promoters. The CURI complex also activate transcription of RP genes since the CK2 component of the CURI complex can phosphorylate IFH1 at the sites essential for strong binding to FHL1 at the RP promoters.

Gene Ontology: protein serine/threonine kinase activity (GO:0004674); ATP binding (GO:0005524); GTP binding (GO:0005525); CURI complex (GO:0032545); transcription of nuclear large rRNA transcript from RNA polymerase I promoter (GO:0042790); regulation of ribosomal protein gene transcription from RNA polymerase II promoter (GO:0060962)